GMP biosynthesis via salvage pathway in Rhizobium meliloti (strain 1021) (Ensifer meliloti) (Sinorhizobium meliloti)

Class: Purine metabolism

Sub-pathway: GMP from guanine
Step 1 of 1: Xanthine-guanine phosphoribosyltransferase, gene gpt (R01637), UniProt Q92PU1, EC 2.4.2.-, 2.4.2.22
  guanine + 5-phospho-alpha-D-ribose 1-diphosphate => GMP + diphosphate [RHEA:25424]
  xanthine + 5-phospho-alpha-D-ribose 1-diphosphate => XMP + diphosphate [RHEA:10800]
  hypoxanthine + 5-phospho-alpha-D-ribose 1-diphosphate => IMP + diphosphate [RHEA:17973]
  Cofactors: Mg(2+)
  Location: Cell inner membrane; Peripheral membrane protein
  Evidence for the pathway: by sequence model
